Regulated operon: eag
Species: Bacillus subtilis 168
Database: DBTBS 4.1

Genes
Genes Synonyms Direction Genome position Function COG ID
eag ykvC + 1431027..1431458

 

Operon evidence: Genome analysis
Reference: Perego M & Hoch JA (1987)
Comments: The terminator proposed by Perego lacks a T-stretch.

Promoters

No Data

Terminator

No Data
